MNXR205791: reaction in the MetaNetX namespace

Reaction: Hesperetin 3',7-O-diglucuronide (MNXM126435) [side 1] = Hesperetin 3',7-O-diglucuronide (MNXM126435) [side 2]
Mass and charge balanced. Transport between compartments.
Compounds:
- Hesperetin 3',7-O-diglucuronide (MNXM126435; hmdb:HMDB0041742), C28H30O18, charge 0, SMILES COC1=CC=C(C2CC(=O)C3=C(C=C(O[C@@H]4O[C@H](C(=O)O)[C@@H](O)[C@H](O)[C@H]4O)C=C3O)O2)C=C1O[C@@H]1O[C@H](C(=O)O)[C@@H](O)[C@H](O)[C@H]1O

The same reaction in each source database:
- VMH HST_37_DIGLCt: Hesperetin 3,7-Diglucuronide [extracellular] => Hesperetin 3,7-Diglucuronide [cytosol]
- VMH HST_37_DIGLCtex: Hesperetin 3,7-Diglucuronide [extracellular] => Hesperetin 3,7-Diglucuronide [periplasm]
